Vomocytosis occurrence is characterized by distinct intracellular, physicochemical, and immunological factors
Vomocytosis: Too Much Booze, Base, or Calcium?. Melissa Cruz-Acuña, et al. mBio. 2019 Nov-Dec;10(6):e02526-19. PMC6935858, F5

Vomocytosis occurrence is characterized by distinct intracellular, physicochemical, and immunological factors. Rab GTPase recruitment to phagosomes, which affects phagosomal maturation and cathepsin activity, is relevant for the occurrence of vomocytosis. Moreover, the manipulation of the ERK5 signaling pathway, annexin A2, phagosomal pH, and Ca2+ fluxes is capable of promoting vomocytosis occurrence. Finally, the immunological state of the individual and macrophage phenotype can affect vomocytosis. The arrows point out if the presence of each factor promotes or inhibits vomocytic events.
